Possible Homo sapiens genes, matched automatically to the figure's text: PTEN, MDM2, SMO, SUFU, EXT1, MTOR, ELF4

Caption: Involvement of AEG-1/MTDH and EXT-1 in PI3K/AKT/mTOR and Hh signaling pathways (Oncogenic Ha-ras activates MTDH through the PI3K/AKT pathway. Crosstalk between PI3K/AKT/mTOR and Hh leads to tumorigenesis. Solid arrows indicate activation, bar-headed arrows indicate inhibition and dotted arrows indicate probable mechanism of action) [].
Paper: Emerging Role and Clinicopathological Significance of AEG-1 in Different Cancer Types: A Concise Review. Sushmitha Sriramulu, et al. Cells. 2021 Jun;10(6):1497. PMC8232086, F2
Pathway figure: Emerging Role and Clinicopathological Significance of AEG-1 in Different Cancer Types: A Concise Review
